Benzil (cpd21459) in ModelSEED biochemistry

formula C14H10O2, charge 0, mass 210.0; SMILES O=C(C(=O)c1ccccc1)c1ccccc1; InChIKey WURBFLDFSFBTLW-UHFFFAOYSA-N

Synonyms: 1,2-Diphenylethane-1,2-dione; 1,2-diphenylethane-1,2-dione; Bibenzoyl; Diphenylethanedione; Diphenylglyoxal

KEGG C20226; MetaCyc CPD-13931; ChEBI 51507

Formed in:
- NADP + (S)-Benzoin <=> NADPH + H+ + Benzil (rxn16772, EC 1.1.1.320)
- NADP + (R)-Benzoin <=> NADPH + H+ + Benzil (rxn16773, EC 1.1.1.321)
- NADP + Benzoin <=> NADPH + H+ + Benzil (rxn49726)